Nogo to IFN by Ras
Nogo to IFN by Ras. Maya Shmulevitz, et al. Cell Cycle. 2015 Aug 3;14(15):2392-2393. PMC4612448, F1

Ahn et al. identify Nogo-B as a novel modulator of interferon signaling. Activated Ras caused pronounced proteasome-dependent Nogo-B cleavage (ER-bound Nogo-B is depicted in this schematic that is likely also applicable to plasma membrane-bound Nogo-B). Both full-length and cleaved Nogo-B contributed to reduced interferon signaling, with cleaved Nogo-B having more potent inhibitory effects. Nogo-B regulated interferon suppression occurred independent of the well-implicated Ras/MEK/ERK pathway. Detailed mechanistic links between Ras, Nogo-B, and IFN remain to be established.

Possible Homo sapiens genes, matched automatically to the figure's text: MAP2K1, MAPK1, MAPK3, MAP2K2, HRAS, NRAS, KRAS
